Organism: Homo sapiens

Regulation collected from pathway and interaction resources:
- LEF1 (Lymphoid enhancer-binding factor 1) activates [this gene product] [HPRD, SIGNOR; PMID 11696550]
- Binding partners, no direction known: ALX1 [HINT, HPRD; PMID 9847249]

Intercellular roles and location: intracellular

Target: ALX4
Identifier: Q9H161
Protein name: Homeobox protein aristaless-like 4